EC 1.14.13.21: flavonoid 3'-monooxygenase (BRENDA)
Synonyms: F3'H, F3'H, flavonoid 3'-hydroxylase, flavonoid 3'-hydroxylase, flavonoid 3-hydroxylase, More, NADPH:flavonoid-3'-hydroxylase, OsF3'H protein, oxygenase, flavonoid 3'-mono-, oxygenase, flavonoid 3-mono-, PR1, SF3'H1